Organism: Homo sapiens
Category: Metabolic

Summary:
Metabolites of Ambroxol are predicted with biotransformer.

Proteins:
Cytochrome P450 3A4 (CYP3A4, P08684)

Compounds and other labels in the diagram:
Liver

References:
PMID 35536252

Pathway: Ambroxol Predicted Metabolism Pathway (PW176362)